EC 5.3.3.5: cholestenol DELTA-isomerase (BRENDA) (part 1 of 2)
Reaction: 5alpha-Cholest-7-en-3beta-ol = 5alpha-cholest-8-en-3beta-ol
Class: Isomerases > Intramolecular oxidoreductases > Transposing C=C bonds
Synonyms: Isomerase, cholestenol DELTA-, DELTA8-Cholestenol-DELTA7-cholestenol isomerase, EBP, Cholestenol delta-isomerase, D8-D7 sterol isomerase, Delta8-delta7 sterol isomerase, Emopamil binding protein, sterol DELTA8 isomerase, SI, C-8,7 sterol isomerase, DELTA8-SI, DELTA8-DELTA7 isomerase, ERG2p, D8D7I, 3beta-hydroxysteroid DELTA8-DELTA7 isomerase, sterol 8,7-isomerase, 8,7SI, HSI, SI1, DELTA8,7-sterol isomerase, emopamil-binding protein, DELTA8,7-isomerase, 3beta-hydroxysteroid DELTA8,7-sterol isomerase
KEGG pathways: Biosynthesis of secondary metabolites; Steroid biosynthesis
MetaCyc pathways: 24-epi-campesterol, fucosterol, and clionasterol biosynthesis (diatoms); cholesterol biosynthesis (algae, late side-chain reductase); cholesterol biosynthesis (diatoms); cholesterol biosynthesis (plants, early side-chain reductase); cholesterol biosynthesis I; cholesterol biosynthesis II (via 24,25-dihydrolanosterol); cholesterol biosynthesis III (via desmosterol); ergosterol biosynthesis I; phytosterol biosynthesis (plants)
BRENDA pathways: cholesterol biosynthesis

Lee, W.H.; Kammereck, R.; Lutsky, B.N.; McCloskey, J.A.; Schroepfer, G.J.Jr. Studies on the mechanism of the enzymatic conversion of DELTA8-cholesten-3beta-ol to DELTA7-cholesten-3beta-ol (1969), J. Biol. Chem., 244, 2033-2040.
Organisms: Rattus norvegicus
Substrates and products: 5alpha-Cholest-7-en-3beta-ol -> 5alpha-Cholest-8-en-3beta-ol
Localisation: microsome
Source tissue: liver

Wilton, D.C.; Rahimtula, A.D.; Akhtar, M. The reversibility of the DELTA8-cholestenol-DELTA7-cholestenol isomerase reaction in cholesterol biosynthesis (1969), Biochem. J., 114, 71-73.
Organisms: Rattus norvegicus
Substrates and products: 5alpha-Cholest-7-en-3beta-ol -> 5alpha-Cholest-8-en-3beta-ol (r)
Localisation: microsome
Source tissue: liver

Scala, A.; Galli-Kienle, M.; Anastasia, M.; Galli, G. The reversibility of the isomerization of the DELTA8 to DELTA7 bond in cholesterol biosynthesis (1974), Eur. J. Biochem., 48, 263-269.
Organisms: Rattus norvegicus
Substrates and products: 5alpha-Cholest-7-en-3beta-ol -> 5alpha-Cholest-8-en-3beta-ol (r)
Source tissue: liver

Bae, S.H.; Seong, J.; Paik, Y.K. Cholesterol biosynthesis from lanosterol: molecular cloning, chromosomal localization, functional expression and liver-specific gene regulation of rat sterol DELTA8-isomerase, a cholesterogenic enzyme with multiple functions (2001), Biochem. J., 353, 689-699.
Organisms: Rattus norvegicus
Protein: Ebp (Q9JJ46)
Natural substrates and products: 5alpha-cholest-7-en-3beta-ol -> ? (enzyme of the cholesterol biosynthetic pathway, mutations are associated with Conradi-Huenermann syndrome. The enzyme may be involved in liver function, since the mRNA is only detected in hepatocytes not in connective tissue or blood vessels. The expression of the SI gene is regulated transcriptionally in vitro and in vivo by widely known regulatory agents ranging from tamoxifen, an oestrogen receptor antagonist and SI-specific inhibitor, to cholesterol-lowering drugs)
Inhibitors (-): 3beta-[2-(diethylamino)ethoxy]androst-5-en-17-one (IC50: 0.0042 mM); trans-2-[4-(1,2-diphenylbuten-1-yl)phenoxy]-N,N-dimethylethylamine (IC50: 0.0112 mM)
IC50: 0.0042 mM for 3beta-[2-(diethylamino)ethoxy]androst-5-en-17-one (IC50: 0.0042 mM); 0.0112 mM for trans-2-[4-(1,2-diphenylbuten-1-yl)phenoxy]-N,N-dimethylethylamine (IC50: 0.0112 mM)
Subunits: x * 26737, calculation from nucleotide sequence
Molecular weight: 26737 Da (x * 26737, calculation from nucleotide sequence)
Cloning: expression in Saccharomyces cerevisiae
Names used: SI; sterol DELTA8 isomerase

Nes, W.D.; Zhou, W.; Dennis, A.L.; Li, H.; Jia, Z.; Keith, R.A.; Piser, T.M.; Furlong, S.T. Purification, characterization and catalytic properties of human sterol 8-isomerase (2002), Biochem. J., 367, 587-599.
Organisms: Homo sapiens
Protein: EBP (Q15125)
Substrates and products: 26,27-dehydrozymosterol -> 5beta-cholest-7-en-3beta-ol; 26,27-dinorcholesta-8,24-dienol -> 26,27-dinorcholesta-7,24-dienol; 26-homo-cholesta-8(9),23(24) E26(26')-trienol -> 26-homo-cholesta-7(8),23(24)E26(26')trienol; 5alpha-cholesta-8,24-dien-3beta-ol -> 5alpha-cholesta-7,24-dien-3beta-ol; cholest-8-enol -> cholest-7-enol; fecosterol -> 24-methylene-5alpha-cholest-7-en-3beta-ol; 3-desoxyzymosterol is not an active substrate; zymosterol <=> cholesta-7,24-dienol (preferred substrate for DELTA7-sterol production, the reaction equilibrium for double-bond isomerization favours the forward direction, DELTA8 to DELTA7)
Inhibitors (-): 25-Azacholesterol; cholesterol; emopamil; ketoconazole; tamoxifen; tridemorph
Ki: 0.001 mM for tamoxifen; 0.001 mM for tridemorph; 0.002 mM for emopamil; 0.021 mM for 25-Azacholesterol; 0.156 mM for ketoconazole; 0.62 mM for cholesterol (37°C)
KM: 0.05 mM for Zymosterol
kcat: 0.423 s-1 for Zymosterol
Specific activity: 0.243 µmol/min/mg
Subunits: tetramer (4 * 27000, SDS-PAGE); tetramer (4 * 26700, MALDI-TOF mass spectrometry)
Molecular weight: 26700 Da (4 * 26700, MALDI-TOF mass spectrometry); 27000 Da (4 * 27000, SDS-PAGE); 107000 Da (gel filtration)
pH optimum: 7.5
Temperature optimum: 35-45 °C
pI: 7.7
Storage: -20°C, crude enzyme preparation, stable for 2 months
Cloning: overexpression in erg2 Saccharomyces cerevisiae and in Escherichia coli
Purification: recombinant enzyme

Moebius, F.F.; Soellner, K.E.M.; Fiechtner, B.; Huck, C.W.; Bonn, G.; Glossmann, H. Histidine77, glutamic acid81, glutamic acid123, threonine126, asparagine194, and tryptophan197 of the human emopamil binding protein are required for in vivo sterol DELTA8-DELTA7 isomerization (1999), Biochemistry, 38, 1119-1127.
Organisms: Homo sapiens
Protein: EBP (Q15125)
Inhibitors (-): ifenprodil
Variants: C121A (mutant enzyme with 95% of the in vivo activity of the wild-type enzyme); C128A (mutant enzyme with 81% of the in vivo activity of the wild-type enzyme); C68A (mutant enzyme with 94% of the in vivo activity of the wild-type enzyme); C73A (mutant enzyme with 83% of the in vivo activity of the wild-type enzyme); E123A (mutant enzyme with 10% of the in vivo activity of the wild-type enzyme); E123D (mutant enzyme does not bind the inhibitor ifenprodil); E81A (mutant enzyme with 5% of the in vivo activity of the wild-type enzyme); E81D (mutant enzyme still binds the inhibitor ifenprodil); F186A (mutant enzyme with 56% of the in vivo activity of the wild-type enzyme); F188A (mutant enzyme with 94% of the in vivo activity of the wild-type enzyme); F190A (mutant enzyme with 21% of the in vivo activity of the wild-type enzyme); F192A (mutant enzyme with 92% of the in vivo activity of the wild-type enzyme); F37A (mutant enzyme with 74% of the in vivo activity of the wild-type enzyme); F70A (mutant enzyme with 95% of the in vivo activity of the wild-type enzyme); F75A (mutant enzyme with 88% of the in vivo activity of the wild-type enzyme); F84A (mutant enzyme with 72% of the in vivo activity of the wild-type enzyme); G131A (mutant enzyme with 69% of the in vivo activity of the wild-type enzyme); G41A (mutant enzyme with 94% of the in vivo activity of the wild-type enzyme); G82A/F84V (mutant enzyme with 56% of the in vivo activity of the wild-type enzyme); H31A (mutant enzyme with 69% of the in vivo activity of the wild-type enzyme); H77A (mutant enzyme with 9% of the in vivo activity of the wild-type enzyme); H77N (mutant enzyme does not bind the inhibitor ifenprodil); I125A (mutant enzyme with 78% of the in vivo activity of the wild-type enzyme); I139A (mutant enzyme with 90% of the in vivo activity of the wild-type enzyme); I32A (mutant enzyme with 73% of the in vivo activity of the wild-type enzyme); I76A (mutant enzyme with 33% of the in vivo activity of the wild-type enzyme); I76L/L78A (mutant enzyme with 74% of the in vivo activity of the wild-type enzyme); L129A (mutant enzyme with 81% of the in vivo activity of the wild-type enzyme); L133A (mutant enzyme with 77% of the in vivo activity of the wild-type enzyme); L135A (mutant enzyme with 92% of the in vivo activity of the wild-type enzyme); L196A (mutant enzyme with 62% of the in vivo activity of the wild-type enzyme); L198A (mutant enzyme with 50% of the in vivo activity of the wild-type enzyme); L204A (mutant enzyme with 77% of the in vivo activity of the wild-type enzyme); L33A (mutant enzyme with 47% of the in vivo activity of the wild-type enzyme); L35A (mutant enzyme with 62% of the in vivo activity of the wild-type enzyme); L43A (mutant enzyme with 103% of the in vivo activity of the wild-type enzyme); L49A (mutant enzyme with 108% of the in vivo activity of the wild-type enzyme); L50A (mutant enzyme with 96% of the in vivo activity of the wild-type enzyme); L65A (mutant enzyme with 82% of the in vivo activity of the wild-type enzyme); L67A (mutant enzyme with 63% of the in vivo activity of the wild-type enzyme); M122A (mutant enzyme with 28% of the in vivo activity of the wild-type enzyme); M193A (mutant enzyme with 53% of the in vivo activity of the wild-type enzyme); N194Q (mutant enzyme still binds the inhibitor ifenprodil); S134A (mutant enzyme with 101% of the in vivo activity of the wild-type enzyme); S38A (mutant enzyme with 74% of the in vivo activity of the wild-type enzyme); T124A (mutant enzyme with 91% of the in vivo activity of the wild-type enzyme); T126A (mutant enzyme with 4% of the in vivo activity of the wild-type enzyme); T126S (mutant enzyme still binds the inhibitor ifenprodil); V120A (mutant enzyme with 62% of the in vivo activity of the wild-type enzyme); V138A (mutant enzyme with 94% of the in vivo activity of the wild-type enzyme); V191A (mutant enzyme with 91% of the in vivo activity of the wild-type enzyme); V199A (mutant enzyme with 76% of the in vivo activity of the wild-type enzyme)
Variants: V203A (mutant enzyme with 71% of the in vivo activity of the wild-type enzyme); V39A (mutant enzyme with 80% of the in vivo activity of the wild-type enzyme); V44A (mutant enzyme with 76% of the in vivo activity of the wild-type enzyme); V45A (mutant enzyme with 79% of the in vivo activity of the wild-type enzyme); V72A (mutant enzyme with 93% of the in vivo activity of the wild-type enzyme); V79A (mutant enzyme with 75% of the in vivo activity of the wild-type enzyme); V85A (mutant enzyme with 68% of the in vivo activity of the wild-type enzyme); W130A (mutant enzyme with 70% of the in vivo activity of the wild-type enzyme); W136A (mutant enzyme with 104% of the in vivo activity of the wild-type enzyme); W187A (mutant enzyme with 56% of the in vivo activity of the wild-type enzyme); W197A (mutant enzyme with 5% of the in vivo activity of the wild-type enzyme); W197F (mutant enzyme still binds the inhibitor ifenprodil); W48A (mutant enzyme with 87% of the in vivo activity of the wild-type enzyme); W69A (mutant enzyme with 17% of the in vivo activity of the wild-type enzyme); W83A (mutant enzyme with 97% of the in vivo activity of the wild-type enzyme); Y185A (mutant enzyme with 64% of the in vivo activity of the wild-type enzyme); Y189A (mutant enzyme with 32% of the in vivo activity of the wild-type enzyme)
Names used: EBP; Emopamil binding protein

Cho, S.Y.; Kim, J.H.; Paik, Y.K. Cholesterol biosynthesis from lanosterol: differential inhibition of sterol DELTA8-isomerase and other lanosterol-converting enzymes by tamoxifen (1998), Mol. Cells, 8, 233-239.
Organisms: Rattus norvegicus
Inhibitors (-): 2-[4-[(1Z)-1,2-diphenylbut-1-en-1-yl]phenoxy]-N,N-dimethylethanamine (noncompetitive, IC50: 0.00025 mM)
Ki: 0.00021 mM for tamoxifen
IC50: 0.00025 mM for 2-[4-[(1Z)-1,2-diphenylbut-1-en-1-yl]phenoxy]-N,N-dimethylethanamine (noncompetitive, IC50: 0.00025 mM)
Localisation: microsome
Names used: DELTA8-SI

Moebius, F.F.; Reiter, R.J.; Bermoser, K.; Glossmann, H.; Cho, S.Y.; Paik, Y.K. Pharmacological analysis of sterol DELTA8-DELTA7-isomerase proteins with [3H]ifenprodil (1998), Mol. Pharmacol., 54, 591-598.
Organisms: Cavia porcellus, Homo sapiens, Mus musculus, Saccharomyces cerevisiae
Protein: EBP (Q60490) [Cavia porcellus]; EBP (Q15125) [Homo sapiens]; Ebp (P70245) [Mus musculus]
Inhibitors (-): (+)-emopamil [Cavia porcellus, Homo sapiens, Mus musculus, Saccharomyces cerevisiae]; (+)-verapamil [Cavia porcellus, Homo sapiens, Mus musculus, Saccharomyces cerevisiae]; (-)-emopamil (IC50: 28 nM for the liver enzyme, IC50: 34 nM for the brain enzyme) [Cavia porcellus]; (-)-emopamil [Homo sapiens, Mus musculus, Saccharomyces cerevisiae]; (-)-verapamil [Cavia porcellus, Homo sapiens, Mus musculus, Saccharomyces cerevisiae]; amiodarone [Cavia porcellus, Homo sapiens, Mus musculus, Saccharomyces cerevisiae]; AY9944 [Homo sapiens, Saccharomyces cerevisiae]; BM15766 [Homo sapiens, Saccharomyces cerevisiae]; CuCl2 (IC50: 0.01 mM, ifenprodil-labeled enzyme) [Cavia porcellus]; CuCl2 (IC50: 0.0023 mM, ifenprodil-labeled enzyme) [Homo sapiens]; CuCl2 (IC50: 0.0011 mM, ifenprodil-labled enzyme) [Mus musculus]; CuCl2 (IC50: 0.57 mM, ifenprodil-labeled enzyme) [Saccharomyces cerevisiae]; ditolylguanidine (IC50: 122 nM for the liver enzyme, IC50: 36 nM for the brain enzyme) [Cavia porcellus]; ditolylguanidine [Homo sapiens, Mus musculus, Saccharomyces cerevisiae]; enclomiphene [Homo sapiens, Saccharomyces cerevisiae]; fenpropimorph [Homo sapiens, Saccharomyces cerevisiae]; haloperidol (IC50: 6.8 nM for the liver enzyme, 23 nM for the brain enzyme) [Cavia porcellus]; haloperidol [Homo sapiens, Mus musculus, Saccharomyces cerevisiae]; ifenprodil (IC50: 2.4 nM for the liver enzyme, 1.7 nM for the brain enzyme) [Cavia porcellus]; ifenprodil [Homo sapiens]; L690404 [Cavia porcellus, Homo sapiens, Mus musculus, Saccharomyces cerevisiae]; MDL28815 [Homo sapiens, Saccharomyces cerevisiae]; MDL5332 [Homo sapiens, Saccharomyces cerevisiae]; nafoxidine [Homo sapiens, Saccharomyces cerevisiae]; naftifine [Homo sapiens, Saccharomyces cerevisiae]; opipramol [Cavia porcellus, Homo sapiens, Mus musculus, Saccharomyces cerevisiae]; tamoxifen [Homo sapiens, Saccharomyces cerevisiae]; terbinafine [Homo sapiens, Saccharomyces cerevisiae]; tridemorph [Homo sapiens, Saccharomyces cerevisiae]; Trifluoperazine (IC50: 11 nM for the liver enzyme, IC50: 13 nM for the brain enzyme) [Cavia porcellus]; Trifluoperazine [Homo sapiens, Mus musculus, Saccharomyces cerevisiae]; trifluoroperazine [Homo sapiens]; trifluperidol [Homo sapiens, Saccharomyces cerevisiae]; Triparanol [Homo sapiens, Saccharomyces cerevisiae]; U18666A [Homo sapiens, Saccharomyces cerevisiae]; verapamil [Cavia porcellus, Homo sapiens, Mus musculus, Saccharomyces cerevisiae]; ZnCl2 (IC50: 0.001 mM, ifenprodil-labeled enzyme) [Cavia porcellus, Mus musculus]; ZnCl2 (IC50: 0.0006 mM, ifenprodil-labeled enzyme) [Homo sapiens]; ZnCl2 (IC50: 0.0044 mM, ifenprodil-labeled enzyme) [Saccharomyces cerevisiae]; zuclomiphene [Homo sapiens, Saccharomyces cerevisiae]
Ki: 0.0000001 mM for U18666A [Saccharomyces cerevisiae]; 0.0000005 mM for MDL28815 [Homo sapiens]; 0.00000067 mM for MDL5332 [Saccharomyces cerevisiae]; 0.00000069 mM for enclomiphene [Homo sapiens]; 0.0000009 mM for nafoxidine [Homo sapiens]; 0.000001 mM for L690404 [Cavia porcellus]; 0.0000013 mM for tridemorph [Homo sapiens]; 0.0000019 mM for U18666A [Homo sapiens]; 0.0000023 mM for (+)-emopamil [Cavia porcellus]; 0.0000023 mM for L690404 [Homo sapiens]; 0.0000028 mM for tamoxifen [Homo sapiens]; 0.000003 mM for zuclomiphene [Homo sapiens]; 0.0000036 mM for Trifluoperazine [Homo sapiens]; 0.0000038 mM for opipramol [Homo sapiens]; 0.0000039 mM for trifluoroperazine [Cavia porcellus]; 0.000006 mM for ifenprodil [Homo sapiens]; 0.0000077 mM for Trifluoperazine [Mus musculus]; 0.0000085 mM for opipramol [Cavia porcellus]; 0.00001 mM for (-)-emopamil [Cavia porcellus]; 0.000012 mM for AY9944 [Homo sapiens]; 0.000014 mM for Triparanol [Homo sapiens]; 0.000016 mM for amiodarone [Cavia porcellus]; 0.000019 mM for (+)-emopamil [Homo sapiens]; 0.00002 mM for (-)-emopamil [Homo sapiens]; 0.000023 mM for (-)-emopamil [Mus musculus]; 0.000035 mM for haloperidol [Homo sapiens]; 0.000035 mM for amiodarone [Homo sapiens]; 0.000044 mM for fenpropimorph [Homo sapiens]; 0.000047 mM for opipramol [Mus musculus]; 0.000054 mM for MDL5332 [Homo sapiens]; 0.00006 mM for amiodarone [Mus musculus]; 0.000077 mM for (+)-emopamil [Mus musculus]; 0.000232 mM for nafoxidine [Saccharomyces cerevisiae]; 0.00025 mM for haloperidol [Cavia porcellus]; 0.00031 mM for naftifine [Saccharomyces cerevisiae]; 0.000354 mM for trifluperidol [Homo sapiens]; 0.000435 mM for haloperidol [Mus musculus]; 0.00089 mM for (+)-verapamil [Cavia porcellus]; 0.0015 mM for naftifine [Homo sapiens]; 0.00152 mM for (-)-verapamil [Mus musculus]; 0.0019 mM for U18666A [Homo sapiens]; 0.00269 mM for (-)-verapamil [Homo sapiens]; 0.0029 mM for (+)-verapamil [Saccharomyces cerevisiae]; 0.0029 mM for (-)-verapamil [Cavia porcellus]; 0.00363 mM for (+)-verapamil [Mus musculus]; 0.00407 mM for (+)-verapamil [Homo sapiens]; 0.0043 mM for ditolylguanidine [Mus musculus]; 0.0106 mM for ditolylguanidine [Cavia porcellus]; 0.0144 mM for ditolylguanidine [Homo sapiens]; 0.01648 mM for BM15766 [Saccharomyces cerevisiae]; 0.034 mM for BM15766 [Homo sapiens]
IC50: 0.0000017 mM for ifenprodil (1.7 nM for the brain enzyme) [Cavia porcellus]; 0.0000024 mM for ifenprodil (IC50: 2.4 nM for the liver enzyme) [Cavia porcellus]; 0.0000068 mM for haloperidol (IC50: 6.8 nM for the liver enzyme) [Cavia porcellus]; 0.000011 mM for Trifluoperazine (IC50: 11 nM for the liver enzyme) [Cavia porcellus]; 0.000013 mM for Trifluoperazine (IC50: 13 nM for the brain enzyme) [Cavia porcellus]; 0.000023 mM for haloperidol (23 nM for the brain enzyme) [Cavia porcellus]; 0.000028 mM for (-)-emopamil (IC50: 28 nM for the liver enzyme) [Cavia porcellus]; 0.000034 mM for (-)-emopamil (IC50: 34 nM for the brain enzyme) [Cavia porcellus]; 0.000036 mM for ditolylguanidine (IC50: 36 nM for the brain enzyme) [Cavia porcellus]; 0.000122 mM for ditolylguanidine (IC50: 122 nM for the liver enzyme) [Cavia porcellus]; 0.0006 mM for ZnCl2 (IC50: 0.0006 mM, ifenprodil-labeled enzyme) [Homo sapiens]; 0.001 mM for ZnCl2 (IC50: 0.001 mM, ifenprodil-labeled enzyme) [Mus musculus, Cavia porcellus]; 0.0011 mM for CuCl2 (IC50: 0.0011 mM, ifenprodil-labled enzyme) [Mus musculus]; 0.0023 mM for CuCl2 (IC50: 0.0023 mM, ifenprodil-labeled enzyme) [Homo sapiens]; 0.0044 mM for ZnCl2 (IC50: 0.0044 mM, ifenprodil-labeled enzyme) [Saccharomyces cerevisiae]; 0.01 mM for CuCl2 (IC50: 0.01 mM, ifenprodil-labeled enzyme) [Cavia porcellus]; 0.57 mM for CuCl2 (IC50: 0.57 mM, ifenprodil-labeled enzyme) [Saccharomyces cerevisiae]
Names used: DELTA8-DELTA7 isomerase [Saccharomyces cerevisiae, Homo sapiens, Mus musculus, Cavia porcellus]; ERG2p [Saccharomyces cerevisiae]

Grebenok, R.J.; Ohnmeiss, T.E.; Yamamoto, A.; Huntley, E.D.; Galbraith, D.W.; Della Penna, D. Isolation and characterization of an Arabidopsis thaliana C-8,7 sterol isomerase: functional and structural similarities to mammalian C-8,7 sterol isomerase/emopamil-binding protein (1998), Plant Mol. Biol., 38, 807-815.
Organisms: Arabidopsis thaliana
Substrates and products: 4alpha-methyl-5alpha-ergosta-8,24-dien-3beta-ol -> 24-methylenelophenol (product: i.e. 4alpha-methyl-5alpha-ergosta-7,24-dien-3beta-ol)
Inhibitors (-): haloperidol; ifenprodil; verapamil
Function: physiological function (the enzyme is involved in the ergosterol production. Pharmacological relationship between sigma ligand-binding and C-8,7 sterol isomerase activity, the C-8,7 sterol isomerase that contains a sigma ligand binding site)
Localisation: membrane (putative transmembrane spanning domains)
Variants: functional complementation by C-8,7 sterol isomerase of the corresponding sterol mutant in yeast and its characterization by exposure to sigma ligands. The full-length Arabidosis thaliana cDNA encoding C-8,7 sterol isomerase complements the erg2 mutation
Subunits: x * 26737, calculation from nucleotide sequence; x * 21000, about, sequence calculation
Molecular weight: 21000 Da (x * 21000, about, sequence calculation); 26737 Da (x * 26737, calculation from nucleotide sequence)
Cloning: the full-length cDNA that complements the erg2 mutation contains an open reading frame encoding a 21000 Da protein that shares 68% similarity and 35% amino acid identity to the recently isolated mouse C8,7 sterol isomerase
Names used: C-8,7 sterol isomerase; SI1

Kedjouar, B.; de Medina, P.; Oulad-Abdelghani, M.; Payre, B.; Silvente-Poirot, S.; Favre, G.; Faye, J.C.; Poirot, M. Molecular characterization of the microsomal tamoxifen binding site (2004), J. Biol. Chem., 279, 34048-34061.
Organisms: Homo sapiens
Cloning: coexpression of D8D7I and DHCR7 in COS-7 cells produces a high affinity binding site for tritiated tamoxifen that displays the pharmacological profile of the antiestrogen binding site found in tumor cells
Names used: D8D7I

Rahier, A.; Pierre, S.; Riveill, G.; Karst, F. Identification of essential amino acid residues in a sterol 8,7-isomerase from Zea mays reveals functional homology and diversity with the isomerases of animal and fungal origin (2008), Biochem. J., 414, 247-259.
Organisms: Saccharomyces cerevisiae, Zea mays
Substrates and products: 4alpha-methyl-ergosta-8,24-dien-3beta-ol -> ? [Zea mays]; 4alpha-methyl-fecosterol -> 4alpha-methyl-ergosta-7,24-dien-3beta-ol [Zea mays]; cholesta-8,24-dien-3beta-ol -> ? [Zea mays]; DELTA8-sitostenol -> stigmast-7-en-3beta-ol [Zea mays]; 4,4-dimethyl-cholesta-8,24-dien-3beta-ol, 4,4-dimethyl-ergosta-8,24-dien-3beta-ol, 4alpha,14aloha-dimethyl-ergosta-8,24-dien-3beta-ol, and cholest-8(14)-en-3beta-ol are no substrates [Zea mays]; stigmasta-8-en-3beta-ol -> ? [Zea mays]; zymosterol -> cholesta-7,24-dienol [Saccharomyces cerevisiae, Zea mays]
Inhibitors (-): AY9944 [Zea mays]; fenpropimorph [Saccharomyces cerevisiae, Zea mays]; not inhibited by N-benzamido-decalin, tamoxifen, N-benzyl-8-azadecalin, and AY9944 [Saccharomyces cerevisiae]; not inhibited by N-benzamido-decalin [Zea mays]; SR31747 [Saccharomyces cerevisiae, Zea mays]; tamoxifen [Zea mays]; tridemorph [Saccharomyces cerevisiae, Zea mays]; Trifluoperazine [Saccharomyces cerevisiae, Zea mays]
IC50: 0.00003 mM for fenpropimorph [Saccharomyces cerevisiae]; 0.0001 mM for AY9944 [Zea mays]; 0.0001 mM for SR31747 [Zea mays]; 0.00021 mM for fenpropimorph [Zea mays]; 0.0006 mM for SR31747 [Saccharomyces cerevisiae]; 0.00085 mM for tridemorph [Zea mays]; 0.001 mM for Trifluoperazine [Zea mays]; 0.001 mM for tridemorph [Saccharomyces cerevisiae]; 0.0085 mM for tamoxifen [Zea mays]; 0.5 mM for Trifluoperazine (IC50 above 0.5 mM) [Saccharomyces cerevisiae]
KM: 0.116 mM for stigmasta-8-en-3beta-ol [Zea mays]; 0.512 mM for cholesta-8,24-dien-3beta-ol [Zea mays]; 0.522 mM for 4alpha-methyl-ergosta-8,24-dien-3beta-ol [Zea mays]
Variants: D107V (inactive) [Zea mays]; E116V (mutant exhibits 72% of wild type activity) [Saccharomyces cerevisiae]; E121V (inactive) [Zea mays]; E73V (mutant exhibits 100% of wild type activity) [Saccharomyces cerevisiae]; E78V (inactive) [Zea mays]; H69L (mutant exhibits 70% of wild type activity) [Saccharomyces cerevisiae]; H74L (inactive) [Zea mays]; T119I (inactive) [Saccharomyces cerevisiae]; T124I (mutant exhibits 10% of wild type activity) [Zea mays]; W193L (inactive) [Zea mays]; W66L (inactive) [Zea mays]
Cloning: expressed in the Saccharomyces cerevisiae mutant erg2 [Zea mays]
Names used: 8,7SI [Saccharomyces cerevisiae, Zea mays]; EBP [Zea mays]; ERG2p [Saccharomyces cerevisiae]; sterol 8,7-isomerase [Saccharomyces cerevisiae, Zea mays]

Berardi, F.; Abate, C.; Ferorelli, S.; de Robertis, A.F.; Leopoldo, M.; Colabufo, N.A.; Niso, M.; Perrone, R. Novel 4-(4-aryl)cyclohexyl-1-(2-pyridyl)piperazines as DELTA8-DELTA7 sterol isomerase (emopamil binding protein) selective ligands with antiproliferative activity (2008), J. Med. Chem., 51, 7523-7531.
Organisms: Homo sapiens
Substrates and products: 5alpha-cholesta-8,24-dien-3beta-ol -> 5alpha-cholesta-7,24-dien-3beta-ol; dihydrozymosterol -> lathosterol
Inhibitors (-): (+)-pentazocine; (+/-)-ifenprodil; 1,3-di-2-tolylguanidine; 1-[(6-methoxy-1,2,3,4-tetrahydronaphthalen-2-yl)methyl]-4-pyridin-2-ylpiperazine; 1-[4-(3-methoxyphenyl)cyclohex-3-en-1-yl]-4-phenylpiperazine; 1-[4-(3-methoxyphenyl)cyclohex-3-en-1-yl]-4-pyridin-2-ylpiperazine; 1-[4-(3-methoxyphenyl)cyclohexyl]-4-phenylpiperazine; 1-[cis-4-(2-methoxyphenyl)cyclohexyl]-4-pyridin-2-ylpiperazine; 1-[cis-4-(3-methoxyphenyl)cyclohexyl]-4-pyridin-2-ylpiperazine; 1-[cis-4-(4-methoxyphenyl)cyclohexyl]-4-pyridin-2-ylpiperazine; 1-[trans-4-(2-methoxyphenyl)cyclohexyl]-4-pyridin-2-ylpiperazine; 1-[trans-4-(3-methoxyphenyl)cyclohexyl]-4-pyridin-2-ylpiperazine; 1-[trans-4-(4-methoxyphenyl)cyclohexyl]-4-pyridin-2-ylpiperazine; 3-[4-(4-naphthalen-1-ylpiperazin-1-yl)cyclohexyl]phenyl hydroperoxide; 4-[1-(2,6-dimethylphenyl)-3-cyclohexen-4-yl]-1-(2-pyridinyl)piperazine; cis-4-(4-phenylcyclohexyl)-1-(2-pyridinyl)piperazine; cis-4-[4-(2,6-difluorophenyl)cyclohexyl]-1-(2-pyridinyl)piperazine; cis-4-[4-(2,6-dimethoxyphenyl)cyclohexyl]-1-(2-pyridinyl)piperazine; cis-4-[4-(2,6-dimethylyphenyl)cyclohexyl]-1-(2-pyridinyl)piperazine; cis-4-[4-(2-chlorophenyl)cyclohexyl]-1-(2-pyridinyl)piperazine; cis-4-[4-(2-methylphenyl)cyclohexyl]-1-(2-pyridinyl)piperazine; N,N-dipropyl-2-[4-methoxy-3-(2-phenylethoxy)phenyl]ethylamine; N-(2-phenylethyl)piperidine; trans-4-(4-phenylcyclohexyl)-1-(2-pyridinyl)piperazine; trans-4-[4-(2,6-difluorophenyl)cyclohexyl]-1-(2-pyridinyl)piperazine; trans-4-[4-(2,6-dimethoxyphenyl)cyclohexyl]-1-(2-pyridinyl)piperazine; trans-4-[4-(2-chlorophenyl)cyclohexyl]-1-(2-pyridinyl)piperazine; trans-4-[4-(2-methylphenyl)cyclohexyl]-1-(2-pyridinyl)piperazine
Ki: 0.00000495 mM for cis-4-[4-(2,6-dimethoxyphenyl)cyclohexyl]-1-(2-pyridinyl)piperazine; 0.000005 mM for cis-4-[4-(2-methylphenyl)cyclohexyl]-1-(2-pyridinyl)piperazine; 0.000007 mM for trans-4-[4-(2,6-dimethoxyphenyl)cyclohexyl]-1-(2-pyridinyl)piperazine; 0.00000721 mM for trans-4-[4-(2-chlorophenyl)cyclohexyl]-1-(2-pyridinyl)piperazine; 0.00000815 mM for 1-[cis-4-(2-methoxyphenyl)cyclohexyl]-4-pyridin-2-ylpiperazine; 0.00000904 mM for trans-4-[4-(2-methylphenyl)cyclohexyl]-1-(2-pyridinyl)piperazine; 0.0000135 mM for 1-[trans-4-(2-methoxyphenyl)cyclohexyl]-4-pyridin-2-ylpiperazine; 0.0000146 mM for N,N-dipropyl-2-[4-methoxy-3-(2-phenylethoxy)phenyl]ethylamine; 0.0000162 mM for 1-[trans-4-(3-methoxyphenyl)cyclohexyl]-4-pyridin-2-ylpiperazine; 0.0000164 mM for (+/-)-ifenprodil; 0.0000167 mM for 3-[4-(4-naphthalen-1-ylpiperazin-1-yl)cyclohexyl]phenyl hydroperoxide; 0.0000168 mM for trans-4-(4-phenylcyclohexyl)-1-(2-pyridinyl)piperazine; 0.0000321 mM for 1-[(6-methoxy-1,2,3,4-tetrahydronaphthalen-2-yl)methyl]-4-pyridin-2-ylpiperazine; 0.0000328 mM for 1-[cis-4-(4-methoxyphenyl)cyclohexyl]-4-pyridin-2-ylpiperazine; 0.0000331 mM for cis-4-[4-(2,6-dimethylyphenyl)cyclohexyl]-1-(2-pyridinyl)piperazine; 0.0000454 mM for 1-[cis-4-(3-methoxyphenyl)cyclohexyl]-4-pyridin-2-ylpiperazine; 0.0000467 mM for 4-[1-(2,6-dimethylphenyl)-3-cyclohexen-4-yl]-1-(2-pyridinyl)piperazine; 0.0000492 mM for cis-4-(4-phenylcyclohexyl)-1-(2-pyridinyl)piperazine; 0.0000716 mM for 1-[trans-4-(4-methoxyphenyl)cyclohexyl]-4-pyridin-2-ylpiperazine; 0.0000851 mM for cis-4-[4-(2-chlorophenyl)cyclohexyl]-1-(2-pyridinyl)piperazine; 0.000106 mM for trans-4-[4-(2,6-difluorophenyl)cyclohexyl]-1-(2-pyridinyl)piperazine; 0.00014 mM for cis-4-[4-(2,6-difluorophenyl)cyclohexyl]-1-(2-pyridinyl)piperazine; 0.00046 mM for 1-[4-(3-methoxyphenyl)cyclohex-3-en-1-yl]-4-phenylpiperazine; 0.000595 mM for N-(2-phenylethyl)piperidine; 0.00171 mM for 1-[4-(3-methoxyphenyl)cyclohexyl]-4-phenylpiperazine; 0.00264 mM for 1-[4-(3-methoxyphenyl)cyclohex-3-en-1-yl]-4-pyridin-2-ylpiperazine; 0.00766 mM for 1,3-di-2-tolylguanidine; 0.01 mM for (+)-pentazocine (Ki above 0.01 mM)
Source tissue: PC-3 cell
Molecular weight: 27000 Da
Names used: 3beta-hydroxysteroid DELTA8-DELTA7 isomerase; Delta8-delta7 sterol isomerase; EBP; Emopamil binding protein

Abate, C.; Niso, M.; Contino, M.; Colabufo, N.A.; Ferorelli, S.; Perrone, R.; Berardi, F. 1-Cyclohexyl-4-(4-arylcyclohexyl)piperazines: Mixed sigma and human DELTA8-DELTA7 sterol isomerase ligands with antiproliferative and P-glycoprotein inhibitory activity (2011), ChemMedChem, 6, 73-80.
Organisms: Homo sapiens
Inhibitors (-): (+)-pentazocine (i.e. (+)-[2S-(2R,6R,11R)]-1,2,3,4,5,6-hexahydro-6,11-dimethyl-3-(3-methyl-2-butenyl)-2,6-methano-3-benzazocine-8-ol); (+/-)-ifenprodil; (R,S)-1-cyclohexyl-4-[3-(5-methoxy-1,2,3,4-tetrahydronaphthalen-1-yl)-n-propyl]piperazine; 1,3-di-2-tolylguanidine; 1-cyclohexyl-4-[cis-4-(2,6-difluorophenyl)cyclohexyl]piperazine; 1-cyclohexyl-4-[cis-4-(2,6-dimethoxyphenyl)cyclohexyl]piperazine; 1-cyclohexyl-4-[cis-4-(2-methoxyphenyl)cyclohexyl]piperazine; 1-cyclohexyl-4-[cis-4-(2-methylphenyl)cyclohexyl]piperazine; 1-cyclohexyl-4-[cis-4-(4-methoxyphenyl)cyclohexyl]piperazine; 1-cyclohexyl-4-[trans-4-(2,6-difluorophenyl)cyclohexyl]piperazine; 1-cyclohexyl-4-[trans-4-(2,6-dimethoxyphenyl)cyclohexyl]piperazine; 1-cyclohexyl-4-[trans-4-(2-methoxyphenyl)cyclohexyl]piperazine; 1-cyclohexyl-4-[trans-4-(2-methylphenyl)cyclohexyl]piperazine; 1-cyclohexyl-4-[trans-4-(4-methoxyphenyl)cyclohexyl]piperazine; 1-[cis-4-(2-chlorophenyl)cyclohexyl]-4-cyclohexylpiperazine; 1-[trans-4-(2-chlorophenyl)cyclohexyl]-4-cyclohexylpiperazine; cis-1-cyclohexyl-4-(4-phenylcyclohexyl)piperazine; cis-1-cyclohexyl-4-[(3-methoxyphenyl)cyclohexyl]piperazine; cis-4-[4-(2,6-dimethoxyphenyl)cyclohexyl]-1-(2-pyridinyl)piperazine; trans-1-cyclohexyl-4-(4-phenylcyclohexyl)piperazine; trans-1-cyclohexyl-4-[(3-methoxyphenyl)cyclohexyl]piperazine
Ki: 0.0000004 mM for trans-1-cyclohexyl-4-[(3-methoxyphenyl)cyclohexyl]piperazine (pH and temperature not specified in the publication); 0.0000041 mM for 1-cyclohexyl-4-[cis-4-(2-methoxyphenyl)cyclohexyl]piperazine (pH and temperature not specified in the publication); 0.00000495 mM for cis-4-[4-(2,6-dimethoxyphenyl)cyclohexyl]-1-(2-pyridinyl)piperazine (pH and temperature not specified in the publication); 0.00000651 mM for 1-cyclohexyl-4-[cis-4-(4-methoxyphenyl)cyclohexyl]piperazine (pH and temperature not specified in the publication); 0.0000076 mM for 1-cyclohexyl-4-[cis-4-(2,6-dimethoxyphenyl)cyclohexyl]piperazine (pH and temperature not specified in the publication); 0.000009 mM for 1-cyclohexyl-4-[cis-4-(2-methylphenyl)cyclohexyl]piperazine (pH and temperature not specified in the publication); 0.00000973 mM for 1-cyclohexyl-4-[trans-4-(2-methylphenyl)cyclohexyl]piperazine (pH and temperature not specified in the publication); 0.0000107 mM for 1-cyclohexyl-4-[trans-4-(2-methoxyphenyl)cyclohexyl]piperazine (pH and temperature not specified in the publication); 0.000011 mM for 1-cyclohexyl-4-[trans-4-(2,6-dimethoxyphenyl)cyclohexyl]piperazine (pH and temperature not specified in the publication); 0.0000123 mM for cis-1-cyclohexyl-4-(4-phenylcyclohexyl)piperazine (pH and temperature not specified in the publication); 0.0000126 mM for cis-1-cyclohexyl-4-[(3-methoxyphenyl)cyclohexyl]piperazine (pH and temperature not specified in the publication); 0.0000136 mM for 1-cyclohexyl-4-[trans-4-(4-methoxyphenyl)cyclohexyl]piperazine (pH and temperature not specified in the publication); 0.0000142 mM for trans-1-cyclohexyl-4-(4-phenylcyclohexyl)piperazine (pH and temperature not specified in the publication); 0.0000147 mM for (+/-)-ifenprodil (pH and temperature not specified in the publication); 0.000016 mM for 1-cyclohexyl-4-[cis-4-(2,6-difluorophenyl)cyclohexyl]piperazine (pH and temperature not specified in the publication); 0.0000169 mM for 1-[cis-4-(2-chlorophenyl)cyclohexyl]-4-cyclohexylpiperazine (pH and temperature not specified in the publication); 0.000018 mM for 1-cyclohexyl-4-[trans-4-(2,6-difluorophenyl)cyclohexyl]piperazine (pH and temperature not specified in the publication); 0.0000206 mM for 1-[trans-4-(2-chlorophenyl)cyclohexyl]-4-cyclohexylpiperazine (pH and temperature not specified in the publication)
Names used: Delta8-delta7 sterol isomerase; HSI